Caption: Synthase-dependent pathway for O:54 antigen biosynthesis. (1) WecA primes und-P for synthesis through the transfer of GlcNAc-1-P. MnaA, an epimerase, converts UDP-GlcNAc to UDP-ManNAc, the precursor needed for synthesis. (2) WbbE transfers the initial ManNAc residue to und-PP-GlcNAc, creating the adaptor region. (3) WbbF is the proposed synthase, which polymerizes the O:54 polysaccharide by sequential addition of ManNAc residues and exports the product to the periplasmic face of the IM, where ligation to the lipid A-core occurs.
Paper: Analysis of the Topology and Active-Site Residues of WbbF, a Putative O-Polysaccharide Synthase from Salmonella enterica Serovar Borreze. Samantha S. Wear, et al. J Bacteriol. 2020 Mar;202(5):e00625-19. PMC7015711, F1
Pathway figure: Synthase-dependent pathway for O:54 antigen biosynthesis
